Pathway: AMP biosynthesis via salvage pathway
Organism: Pelodictyon phaeoclathratiforme (strain DSM 5477 / BU-1)

Class: Purine metabolism

Sub-pathway: AMP from ADP
Step 1 of 1: Adenylate kinase, gene adk (Ppha_1510), UniProt B4SA64, EC 2.7.4.3
  AMP + ATP = 2 ADP [RHEA:12973]
  Location: Cytoplasm
  Evidence for the pathway: by sequence model

Sub-pathway: AMP from adenine
Step 1 of 1: Adenine phosphoribosyltransferase, gene apt (Ppha_0460), UniProt B4SCV2, EC 2.4.2.7
  AMP + diphosphate = 5-phospho-alpha-D-ribose 1-diphosphate + adenine [RHEA:16609]
  Location: Cytoplasm
  Function: Catalyzes a salvage reaction resulting in the formation of AMP, that is energically less costly than de novo synthesis.
  Evidence for the pathway: by sequence model
